Pathway: dUMP biosynthesis
Organism: Bifidobacterium longum (strain NCC 2705)

Class: Pyrimidine metabolism

Sub-pathway: dUMP from dCTP
Step 1 of 1: dCTP deaminase, dUMP-forming, gene dcd (BL1512), UniProt Q8G478, EC 3.5.4.30
  dCTP + 2 H2O = dUMP + NH4(+) + diphosphate [RHEA:19205]
  Evidence for the pathway: by sequence model

Sub-pathway: dUMP from dCTP (dUTP route)
Step 2 of 2: Deoxyuridine 5'-triphosphate nucleotidohydrolase, gene dut (BL1438), UniProt Q8G4E8, EC 3.6.1.23
  dUTP + H2O = dUMP + diphosphate + H(+) [RHEA:10248]
  Cofactors: Mg(2+)
  Function: This enzyme is involved in nucleotide metabolism: it produces dUMP, the immediate precursor of thymidine nucleotides and it decreases the intracellular concentration of dUTP so that uracil cannot be incorporated into DNA.
  Evidence for the pathway: by sequence model
